Function of miR-375 in the CRF-enhanced POMC signaling pathway
MicroRNA 375 Mediates the Signaling Pathway of Corticotropin-releasing Factor (CRF) Regulating Pro-opiomelanocortin (POMC) Expression by Targeting Mitogen-activated Protein Kinase 8. Nan Zhang, et al. J Biol Chem. 2013 Apr 12;288(15):10361-10373. PMC3624419, FIGURE 8

The function of miR-375 in the CRF-enhanced POMC signaling pathway. CRF increases the intracellular cAMP through binding CRF receptor 1, which leads to the activation of PKA, which in turn enhances ERK1/2 phosphorylation levels. The phosphorylation of ERK1/2 activates NGFI-B and further promotes the transcription of POMC. Our results have shown that MAP3K8 mediates the CRF signal pathway through regulating ERK1/2 phosphorylation and POMC expression. However, miR-375 functions as a negative regulator in this pathway by down-regulating MAP3K8 protein levels in AtT-20 cells. CRF also inhibits the expression of miR-375 through PKA. This pathway indicates that miR-375 is a downstream molecule of PKA, which targets MAP3K8, and subsequently down-regulates ERK1/2 phosphorylation and the expression of NGFI-B. This is a novel signaling pathway that mediates the effect of CRF, which regulates the expression of POMC, thus regulating the POMC-related hormone secretion in the pituitary gland. Arrows indicate stimulation; T bars indicate inhibition.

Candidate Mus musculus genes, from OCR of the figure and alias matching: crf, Map3k8, Pomc
